Reaction: H2O + DU-66881a <-> Substituted beta-amino acid (SABIO-RK)
MetaNetX Reaction: MNXR130783

Enterobacter cloacae: beta-lactamase (EC 3.5.2.6).
  DU-66881a + H2O => Substituted beta-amino acid; rate law Inhibition; 30 °C; Ki(DU-66881a) 5.3e-07 M
Escherichia coli: beta-lactamase (EC 3.5.2.6).
  H2O + DU-66881a => Substituted beta-amino acid; rate law Inhibition; 30 °C; Ki(DU-66881a) 1.9e-07 M
  H2O + DU-66881a => Substituted beta-amino acid; rate law Inhibition; 30 °C; Ki(DU-66881a) 9.1e-08 M
  DU-66881a + H2O => Substituted beta-amino acid; rate law Inhibition; 30 °C; Ki(DU-66881a) 3.5e-06 M
  H2O + DU-66881a => Substituted beta-amino acid; rate law Inhibition; 30 °C; Ki(DU-66881a) 4.2e-08 M
  H2O + DU-66881a => Substituted beta-amino acid; rate law Inhibition; 30 °C; Ki(DU-66881a) 1.4e-06 M
Klebsiella pneumoniae: beta-lactamase (EC 3.5.2.6). Source: Antimicrobial activity of DU-6681a, a parent compound of novel oral carbapenem DZ-2640 (PMID 9174181).
  DU-66881a + H2O => Substituted beta-amino acid; rate law Inhibition; 30 °C; Ki(DU-66881a) 2.1e-06 M
Proteus vulgaris: beta-lactamase (EC 3.5.2.6).
  DU-66881a + H2O => Substituted beta-amino acid; rate law Inhibition; 30 °C; Ki(DU-66881a) 6.1e-08 M
Pseudomonas aeruginosa: beta-lactamase (EC 3.5.2.6).
  H2O + DU-66881a => Substituted beta-amino acid; rate law Inhibition; 30 °C; Ki(DU-66881a) 1.2e-07 M
Stenotrophomonas maltophilia: beta-lactamase (EC 3.5.2.6).
  H2O + DU-66881a => Substituted beta-amino acid; rate law Michaelis-Menten; 30 °C; concentration(DU-66881a) 0.0001 M, Km(DU-66881a) 5.5e-05 M